MNXR193477: reaction in the MetaNetX namespace

Reaction: GDP + alpha-D-Man-(1->2)-alpha-D-Man-(1->2)-beta-D-Man-(1->3)-GlcNAc-PP-undecaprenol + H(+) = GDP-alpha-D-mannose + alpha-D-Man-(1->2)-beta-D-Man-(1->3)-GlcNAc-PP-undecaprenol
Mass and charge balanced.
Compounds:
- GDP (MNXM1103285; chebi:58189), C10H12N5O11P2, charge -3, SMILES NC1=NC2=C(N=CN2[C@@H]2O[C@H](COP(=O)([O-])OP(=O)([O-])[O-])[C@@H](O)[C@H]2O)C(=O)N1
- alpha-D-Man-(1->2)-alpha-D-Man-(1->2)-beta-D-Man-(1->3)-GlcNAc-PP-undecaprenol (MNXM1132503; metacycM:CPD-23760), C81H133NO27P2, charge -2, SMILES CC(=O)N[C@H]1[C@@H](OP(=O)([O-])OP(=O)([O-])OC/C=C(/C)CC/C=C(/C)CC/C=C(/C)CC/C=C(/C)CC/C=C(/C)CC/C=C(/C)CC/C=C(/C)CC/C=C(/C)CC/C=C(\C)CC/C=C(\C)CCC=C(C)C)O[C@H](CO)[C@@H](O)[C@@H]1O[C@@H]1O[C@H](CO)[C@@H](O)[C@H](O)[C@@H]1O[C@H]1O[C@H](CO)[C@@H](O)[C@H](O)[C@@H]1O[C@H]1O[C@H](CO)[C@@H](O)[C@H](O)[C@@H]1O
- H(+) (MNXM1; mnx:PROTON), H, charge 1, SMILES [H+]
- GDP-alpha-D-mannose (MNXM1104188; chebi:57527), C16H23N5O16P2, charge -2, SMILES NC1=NC2=C(N=CN2[C@@H]2O[C@H](COP(=O)([O-])OP(=O)([O-])O[C@H]3O[C@H](CO)[C@@H](O)[C@H](O)[C@@H]3O)[C@@H](O)[C@H]2O)C(=O)N1
- alpha-D-Man-(1->2)-beta-D-Man-(1->3)-GlcNAc-PP-undecaprenol (MNXM1132502; metacycM:CPD-23757), C75H123NO22P2, charge -2, SMILES CC(=O)N[C@H]1[C@@H](OP(=O)([O-])OP(=O)([O-])OC/C=C(/C)CC/C=C(/C)CC/C=C(/C)CC/C=C(/C)CC/C=C(/C)CC/C=C(/C)CC/C=C(/C)CC/C=C(/C)CC/C=C(\C)CC/C=C(\C)CCC=C(C)C)O[C@H](CO)[C@@H](O)[C@@H]1O[C@@H]1O[C@H](CO)[C@@H](O)[C@H](O)[C@@H]1O[C@H]1O[C@H](CO)[C@@H](O)[C@H](O)[C@@H]1O
EC numbers: 2.4.1

The same reaction in each source database:
- MetaCyc RXN-21866: GDP-alpha-D-mannose + alpha-D-Man-(1->2)-beta-D-Man-(1->3)-GlcNAc-PP-undecaprenol => GDP + alpha-D-Man-(1->2)-alpha-D-Man-(1->2)-beta-D-Man-(1->3)-GlcNAc-PP-undecaprenol + H+
